Pathway: UMP biosynthesis via de novo pathway
Organism: Marinobacter nauticus (strain ATCC 700491 / DSM 11845 / VT8) (Marinobacter aquaeolei)

Class: Pyrimidine metabolism

Sub-pathway: (S)-dihydroorotate from bicarbonate
Step 2 of 3: Aspartate carbamoyltransferase catalytic subunit, gene pyrB (Maqu_3761), UniProt A1U761, EC 2.1.3.2
  carbamoyl phosphate + L-aspartate = N-carbamoyl-L-aspartate + phosphate + H(+) [RHEA:20013]
  Function: Catalyzes the condensation of carbamoyl phosphate and aspartate to form carbamoyl aspartate and inorganic phosphate, the committed step in the de novo pyrimidine nucleotide biosynthesis pathway.
  Evidence for the pathway: by sequence model
Step 3 of 3: Dihydroorotase, gene pyrC (Maqu_2505), UniProt A1U3L1, EC 3.5.2.3
  (S)-dihydroorotate + H2O = N-carbamoyl-L-aspartate + H(+) [RHEA:24296]
  Cofactors: Zn(2+)
  Function: Catalyzes the reversible cyclization of carbamoyl aspartate to dihydroorotate.
  Evidence for the pathway: by sequence model

Sub-pathway: orotate from (S)-dihydroorotate (quinone route)
Step 1 of 1: Dihydroorotate dehydrogenase (quinone), gene pyrD (Maqu_1037), UniProt A1TZG0, EC 1.3.5.2
  (S)-dihydroorotate + a quinone = orotate + a quinol [RHEA:30187]
  Cofactors: FMN
  Location: Cell membrane; Peripheral membrane protein
  Function: Catalyzes the conversion of dihydroorotate to orotate with quinone as electron acceptor.
  Evidence for the pathway: by sequence model

Sub-pathway: UMP from orotate
Step 1 of 2: Orotate phosphoribosyltransferase, gene pyrE (Maqu_0546), UniProt A1TY28, EC 2.4.2.10
  orotidine 5'-phosphate + diphosphate = orotate + 5-phospho-alpha-D-ribose 1-diphosphate [RHEA:10380]
  Cofactors: Mg(2+)
  Function: Catalyzes the transfer of a ribosyl phosphate group from 5-phosphoribose 1-diphosphate to orotate, leading to the formation of orotidine monophosphate (OMP).
  Evidence for the pathway: by sequence model
Step 2 of 2: Orotidine 5'-phosphate decarboxylase, gene pyrF (Maqu_1031), UniProt A1TZF4, EC 4.1.1.23
  orotidine 5'-phosphate + H(+) = UMP + CO2 [RHEA:11596]
  Function: Catalyzes the decarboxylation of orotidine 5'-monophosphate (OMP) to uridine 5'-monophosphate (UMP).
  Evidence for the pathway: by sequence model
